BCAP31: pathway-derived functional interactions
Reactome functional interaction network. Organism: Homo sapiens.

- BCAP31 acts on [activation] DNM1L.
- BCAP31 is acted on by [catalysis] CASP8.